Type: chemical
Organism: Homo sapiens

Targets:
1. [this chemical] down-regulates the activity of CSF1R by chemical inhibition. PMID 22037378

Regulator: 1-(4-((6,7-Dimethoxyquinolin-4-yl)oxy)-2-methoxyphenyl)-3-(1-(thiazol-2-yl)ethyl)urea
Identifier: CID:9869779